MNXR197102: RXN-8212.c

Reaction: siroamide + H(+) + ADP + L-glutamate + phosphate = L-glutamine + ATP + sirohydrochlorin + H2O
Mass and charge balanced.
Compounds:
- siroamide (MNXM1371105; seedM:cpd24962), C42H40N5O15, charge -7, SMILES C[C@@]1(CC(N)=O)/C2=C/C3=C(CC(=O)[O-])C(CCC(=O)[O-])=C(/C=C4\N=C(/C=C5\N=C(/C=C(\N2)[C@H]1CCC(=O)[O-])[C@@](C)(CC(=O)[O-])[C@@H]5CCC(=O)[O-])C(CC(=O)[O-])=C4CCC(=O)[O-])N3
- H(+) (MNXM1; mnx:PROTON), H, charge 1, SMILES [H+]
- ADP (MNXM40333; chebi:456216), C10H12N5O10P2, charge -3, SMILES NC1=NC=NC2=C1N=CN2[C@@H]1O[C@H](COP(=O)([O-])OP(=O)([O-])[O-])[C@@H](O)[C@H]1O
- L-glutamate (MNXM741173; chebi:29985), C5H8NO4, charge -1, SMILES [NH3+][C@@H](CCC(=O)[O-])C(=O)[O-]
- phosphate (MNXM9; chebi:43474), HO4P, charge -2, SMILES [H]OP(=O)([O-])[O-]
- L-glutamine (MNXM37; chebi:58359), C5H10N2O3, charge 0, SMILES NC(=O)CC[C@H]([NH3+])C(=O)[O-]
- ATP (MNXM3; chebi:30616), C10H12N5O13P3, charge -4, SMILES NC1=NC=NC2=C1N=CN2[C@@H]1O[C@H](COP(=O)([O-])OP(=O)([O-])OP(=O)([O-])[O-])[C@@H](O)[C@H]1O
- sirohydrochlorin (MNXM740871; chebi:58351), C42H38N4O16, charge -8, SMILES C[C@@]1(CC(=O)[O-])/C2=C/C3=C(CC(=O)[O-])C(CCC(=O)[O-])=C(/C=C4\N=C(/C=C5\N/C(=C\C(=N2)[C@H]1CCC(=O)[O-])[C@@](C)(CC(=O)[O-])[C@@H]5CCC(=O)[O-])C(CC(=O)[O-])=C4CCC(=O)[O-])N3
- H2O (WATER; mnx:WATER), H2O, charge 0, SMILES [H]O[H]
EC numbers: 6.3.5.M1

The same reaction in each source database:
- ModelSEED rxn24695 (RXN-8212.c): H2O + ATP + L-Glutamine + Sirohydrochlorin = ADP + Phosphate + L-Glutamate + H+ + siroamide
